Biosynthesis of ansamycins (pae01051)

Organism: Pseudomonas aeruginosa PAO1
Source: PAMDB

Proteins
Transketolase 1 (tktA, PA0548)

Metabolites
D-Glyceraldehyde 3-phosphate; D-Ribose-5-phosphate; D-Sedoheptulose 7-phosphate; Xylulose 5-phosphate

Reactions of these enzymes among the pathway's metabolites
1. Xylulose 5-phosphate + D-Ribose-5-phosphate <=> D-Sedoheptulose 7-phosphate + D-Glyceraldehyde 3-phosphate; enzyme: Transketolase 1 (tktA)